Glycine biosynthesis I

Organism: Oryza sativa
Source: Plant Reactome R-OSA-1119311; GO: glycine biosynthetic process (GO:0006545)

Parent pathway: Amino acid biosynthesis

L-serine is converted to glycine by enzymatic activity of glycine hydroxymethyltransferase.
Data source: RiceCyc

Steps:

1. Glycine hydroxymethyltransferase
L-serine is converted to glycine by enzymatic activity of glycine hydroxymethyltransferase.
L-Ser + THF → 5,10-methylene-THF + Gly + H2O
Location: cytosol
Enzyme or catalyst: SHMT [mitochondrial matrix], glycine hydroxymethyltransferase activity (EC 2.1.2.1)
Where:
  L-Ser = L-serine zwitterion
  THF = (6S)-5,6,7,8-tetrahydrofolate(2-)
  5,10-methylene-THF = (6R)-5,10-methylenetetrahydrofolic acid
  Gly = glycine zwitterion
  SHMT = any of SHMT (Os05g0429000), SHMT (Os03g0738400)
Follows, from another pathway: dihydrofolate reductase (in Tetrahydrofolate biosynthesis I)
Leads on, in another pathway, to: folylpolyglutamate synthetase (in Tetrahydrofolate biosynthesis II); Formate--tetrahydrofolate ligase (in Folate polyglutamylation I); a 5,10-methylene-tetrahydrofolate+L-glutamate+ATP->a 5,10-methylene-tetrahydrofolate+phosphate+ADP (in Folate polyglutamylation I)

Participating genes (2): Os03g0738400, Os05g0429000